Complex: Polycomb repressive complex 2.2, EZH1-RBBP7 variant
Organism: Homo sapiens
Complex Portal accession: CPX-2212
Also called: ESC/E(Z) complex; PRC2.2 complex
Assembly: Heterohexamer

Histone-lysine N-methyltransferase which trimethylates Lys-10 (H3K9me3) and Lys-28 on histone H3 (H3K27me3) leading to transcriptional silencing of genes critical for development and stem cell differentiation. Also mediates mono and dimethylation of H3K27. PRC2 is preferably targeted to CpG islands in cells. PRC2.2 preferentially mediates de novo repression of active genes.

Properties: The core of PRC2 is organized into an upper catalytic lobe comprised of EZH1/2, EED, and the C-terminus of SUZ12, and a lower regulatory lobe containing RBBP4/7 and the N-terminus of SUZ12. This core structure is conformationally flexible, AEBP2 acts to stabilize the upper catalytic lobe with respect to the lower regulatory lobe.

Gene Ontology: negative regulation of transcription by RNA polymerase II (GO:0000122); nucleus (GO:0005634); heterochromatin formation (GO:0031507); ESC/E(Z) complex (GO:0035098); histone methyltransferase activity (H3-K27 specific) (GO:0046976)

Components:
1. EED (Polycomb protein EED, UniProt O75530), 1 copy
2. SUZ12 (Polycomb protein SUZ12, UniProt Q15022), 1 copy
3. RBBP7 (Histone-binding protein RBBP7, UniProt Q16576), 1 copy
4. AEBP2 (Zinc finger protein AEBP2, UniProt Q6ZN18), 1 copy
5. EZH1 (Histone-lysine N-methyltransferase EZH1, UniProt Q92800), 1 copy
6. JARID2 (Protein Jumonji, UniProt Q92833), 1 copy

EC: 2.1.1.356
Rhea reactions: RHEA:60292
Evidence: biological system reconstruction evidence based on paralogy evidence used in manual assertion (ECO:0005546)
References: PMID 33514705, PMID 34680880